Possible Homo sapiens genes, matched automatically to the figure's text: CTNNB1, HNF4A, GCG, GLP1R, EHMT1, ZGLP1, TCF7L2

Caption: Influence of SNPs in the TCF7L2 gene in response to treatment with SU derivatives, GLP1-RA and DPP-4 inhibitors. In the pancreatic β-cell, GLP-1 phosphorylates β-catenin via cAMP-dependent protein kinase A (PKA). This avoids the degradation of the β-catenin that subsequently accumulates, enters the nucleus and forms the transcription factors β-catenin/TCF. This leads to activation of genes such as Isl-1 and Axin2. Overall, this pathway results in pro-insulin processing, β-cell protection from IL-1β and interferon-γ-mediated apoptosis, stimulation of β-cell proliferation and glucose/GLP-1-stimulated insulin secretion. Patients with TCF7L2 gene variants have impaired TCF7L2 expression in pancreatic β-cells resulting in reduced insulin secretion and impaired response to incretins (GLP1-RA, DDP-4 inhibitors). The abnormal response to GLP1-RA and DPP-4 inhibitors is likely to depend on the direct effect of TCF7L2 on PKA.
Paper: OMICS in Chronic Kidney Disease: Focus on Prognosis and Prediction. Michele Provenzano, et al. Int J Mol Sci. 2022 Jan;23(1):336. PMC8745343, F1
Pathway figure: OMICS in Chronic Kidney Disease: Focus on Prognosis and Prediction
